Reactions with no subsystem in Escherichia coli O157:H7 str. TW14359
Subsystem of iECSP_1301, a genome-scale metabolic model of Escherichia coli O157:H7 str. TW14359. It holds 12 reactions and 11 genes.

1. 6 deoxy 5 ketofructose 1 phosphate synthase 2 (from fdp) (DKFPS2), EC 2.2.1.11
   D-Fructose 1,6-bisphosphate + Methylglyoxal -> 6-deoxy-5-ketofructose 1-phosphate + Glyceraldehyde 3-phosphate  (cytosol)
   Genes: fbp2

2. Nucleoside-triphosphatase (UTP) (NTP7), EC 3.6.1.39, 3.6.1.5, 3.1.3.2, 3.6.1.15
   H2O + UTP -> H+ + Phosphate + UDP  (cytosol)
   Genes: ntpd2 or ntpd

3. Beta-fructofuranosidase (FFSD), EC 3.2.1.26
   H2O + Sucrose 6-phosphate -> D-Fructose + D-Glucose 6-phosphate  (cytosol)
   Genes: cscA [ECSP_3312]

4. Glucosyltransferase III (LPS core synthesis) (GLCTR3)
   Glucosyl-galactosyl-glucosyl-inner core oligosaccharide lipid A + UDPglucose -> Glucosyl-glucosyl-galactosyl-glucosyl-inner core oligosaccharide lipid A + H+ + UDP  (cytosol)
   Genes: waaJ [ECSP_4621]

5. URFGTT, EC 2.1.1.163, 2.1.1.201
   2-Octaprenyl-6-methoxy-1,4-benzoquinone + S-Adenosyl-L-methionine -> 2-Octaprenyl-3-methyl-6-methoxy-1,4-benzoquinone + S-Adenosyl-L-homocysteine + H+  (cytosol)
   Genes: ubiE [ECSP_4888]

6. L-sorbosone dehydrogenase (SBDH)
   Nicotinamide adenine dinucleotide phosphate + D-Sorbitol 6-phosphate -> H+ + Nicotinamide adenine dinucleotide phosphate - reduced + Sorbose 1-phosphate  (cytosol)
   Genes: ECSP_5091

7. Raffinose hydrolyzing enzyme (RAFH), EC 3.2.1.26
   H2O + Raffinose C18H32O16 -> D-Fructose + Melibiose  (cytosol)
   Genes: cscA [ECSP_3312]

8. UDP-N-acetylglucosamine 4-epimerase (UAG4Ei_copy2), EC 5.1.3.7, 5.1.3.2
   UDP-N-acetyl-D-glucosamine -> UDP-N-acetyl-D-galactosamine  (cytosol)
   Genes: gne [ECSP_2797]

9. (S)-Malate:(acceptor) oxidoreductase (DMALRED), EC 1.1.5.4
   Flavin adenine dinucleotide oxidized + L-Malate -> Flavin adenine dinucleotide reduced + Oxaloacetate  (cytosol)
   Genes: mqo [ECSP_3089]

10. S-adenosylmethione:2-demethylmenaquinone methyltransferase (AMMQT8_2)
   2-Demethylmenaquinone 8 + S-Adenosyl-L-methionine -> S-Adenosyl-L-homocysteine + H+ + Menaquinone 8  (cytosol)
   Genes: ubiE [ECSP_4888]

11. UDP-N-acetylglucosamine 4-epimerase (UAG4Ei_copy1), EC 5.1.3.7, 5.1.3.2
   UDP-N-acetyl-D-glucosamine -> UDP-N-acetyl-D-galactosamine  (cytosol)
   Genes: gne [ECSP_2797]

12. 2,3-dehydroadipyl-CoA hydratase (DHACOAH), EC 4.2.1.17
   2,3-dehydroadipyl-CoA + H2O -> (3S)-3-Hydroxyadipyl-CoA  (cytosol)
   Genes: fadB [ECSP_4899] or fadJ